# Embryonic kidney cells
Organism: Homo sapiens
Source: Exocarta, tissue

Members (18):
ARRDC1, CD47, CD63, CD81, CD9, FLOT1, FLOT2, GAPDH, HSP90AA1, ITGB1, LGALS3BP, MLKL, PDCD6IP, SCAMP3, SDCBP, SLC3A2, TSG101, VCL